2'-deoxyuridine 5'-triphosphate:oxydized-thioredoxin 2'-oxidoreductase
KEGG reaction R02022

Equation
dCTP + Thioredoxin disulfide + H2O <=> CTP + Thioredoxin

Compounds
  H2O (C00001, H2O)
  CTP (C00063, C9H16N3O14P3)
  Thioredoxin (C00342, C10H14N4O4S2R4)
  Thioredoxin disulfide (C00343, C10H12N4O4S2R4)
  dCTP (C00458, C9H16N3O13P3)

Substrate-product pairs
  Thioredoxin / Thioredoxin disulfide (RC00013)
  CTP / dCTP (RC00613)

Pathways
  Pyrimidine metabolism (map00240)
  Metabolic pathways (map01100)
  Nucleotide metabolism (map01232)

Enzymes
  ribonucleoside-triphosphate reductase (thioredoxin) (EC 1.17.4.2)

Orthologs
  ribonucleotide reductase, class II (nrdJ, K00524)
  ribonucleoside-triphosphate reductase (thioredoxin) (rtpR, K00527)
